Candidate Homo sapiens genes, from OCR of the figure and alias matching: AASDH, AADAT, DHTKD1, GCDH

Caption: Lysine catabolic pathways. Lysine catabolism occurs through two primary pathways: the saccharopine pathway (SacPath) and the pipecolate pathway (PipPath). The first two steps of the SacPath are catalyzed by the bifunctional enzyme AASS that comprises the LKR and the SDH domains. The LKR domain catalyzes the condensation of lysine and a-ketoglutarate into saccharopine. The SDH domain hydrolyses saccharopine into α-aminoadipic semialdehyde and glutamate. Subsequently, aminoadipic semialdehyde is oxidized to form α-aminoadipate, which is further converted into 2-oxoaminoadipate, glutaryl-CoA, and crotonyl-CoA. In the pipecolate pathway, lysine is converted into pipecolic acid through several intermediates, specifically 2-keto-6-amino caproic acid and piperideine-2-carboxylic acid. This conversion involves the reduction by the enzymes KR/CRYM, followed by the reversible oxidation of PIP to P6C, which is catalyzed by either PIPOX or P5CR
Paper: Lysine α-ketoglutarate reductase as a therapeutic target for saccharopine pathway related diseases. Gabriel Vieira Valderrama, et al. Front Mol Neurosci. 2025;18(NA). PMC12583054, F2
Pathway figure: Lysine catabolic pathways
